# Serine/threonine-protein kinase 24 (gene STK24, UniProt Q9Y6E0, HMDBP01373, locus 13q31.2-q32.3); also called MST-3, Mammalian STE20-like protein kinase 3, STE20-like kinase MST3

Organism: Homo sapiens
EC: 2.7.11.1
Location: Cytoplasm
General function: Involved in protein kinase activity
Specific function: Protein kinase that act on both serine and threonine residues
Domains: Pkinase (PF00069)

## Associated metabolites
Manganese

## Gene Ontology
Function: protein serine/threonine kinase activity; protein kinase activity; atp binding; adenyl ribonucleotide binding; adenyl nucleotide binding; nucleoside binding; binding; catalytic activity; purine nucleoside binding; kinase activity; transferase activity, transferring phosphorus-containing groups; transferase activity
Process: protein amino acid phosphorylation; metabolic process; phosphorylation; phosphate metabolic process; phosphorus metabolic process; cellular metabolic process

## References
PMID 15489334, PMID 19690332, PMID 18691976, PMID 19369195, PMID 17081983, PMID 15057823, PMID 17344846, PMID 9353338, PMID 10644707